Pathway figure: Schematic diagram represents that leptin signaling-dependent activation of mTORC2/Phllp1/Akt pathway abrogates lysosomal function and negatively regulates macrophage defense during S
Paper: Leptin signaling impairs macrophage defenses against Salmonella Typhimurium. Julia Fischer, et al. Proc Natl Acad Sci U S A. 2019 Aug 13;116(33):16551-16560. PMC6697794, F8
Text mining of the figure suggests these Homo sapiens genes: LEPR, STAT3, PHLPP1

Caption: Schematic diagram represents that leptin signaling-dependent activation of mTORC2/Phllp1/Akt pathway abrogates lysosomal function and negatively regulates macrophage defense during S. Typhimurium infection.
